# testis-expressed protein 13
KEGG ortholog K25679
Symbol: TEX13

Functional classification
- KEGG Orthology (KO) > Brite Hierarchies > Protein families: signaling and cellular processes > Cilium and associated proteins
- Cilium and associated proteins > Motile cilia and associated proteins > Sperm associated proteins

Genes in model organisms
- Homo sapiens (human): TEX13C, TEX13D, TEX13B, TEX13A
- Mus musculus (house mouse): Tex13d, Tex13c3, Tex13c1, Tex13a, Tex13b
- Rattus norvegicus (rat): Tex13c3, Tex13a, Tex13c

References
- Wang PJ et al. An abundance of X-linked genes expressed in spermatogonia. Nat Genet 27:422-6 (2001) PMID:11279525
